5-(2-aminopropyl)indole
Homo sapiens, Comparative Toxicogenomics Database, MeSH C583009

5-(2-aminopropyl)indole results in decreased activity of protein:
- MAOA (PMID 28302559)
